COB (SGD:S000007270)
GO-CAM causal activity model. Organism: Saccharomyces cerevisiae S288C.

Annotated activities:
- COB acts in mitochondrial electron transport, ubiquinol to cytochrome c [PMID 391561]
- COB acts in aerobic respiration [PMID 391561]
Other statements:
- COB (contributes to quinol-cytochrome-c reductase activity) [PMID 391561]
- COB (located in mitochondrion) [PMID 16823961]
- COB (part of respiratory chain complex III) [PMID 10873857]